Pathway figure: Mechanisms of treatment of neurodegenerative diseases (NDs) using capsaicin and N-oleoyldopamin (OLDA)
Paper: Impact of TRPV1 on Pathogenesis and Therapy of Neurodegenerative Diseases. Wenxin Wang, et al. Molecules. 2024 Jan;29(1). PMC10779880, F4
Text mining of the figure suggests these Homo sapiens genes: CNTF, MTOR, FAAH, TRPV1

Caption: Potential mechanisms of treatment of neurodegenerative diseases (NDs) using capsaicin and N-oleoyldopamin (OLDA). (a) Capsaicin activates the TRPV1 receptor and Ca2+ influx, which can induce the upregulation of microglia phagocytosis, regulate its metabolic process and inhibit oxidative stress in microglia and astrocytes. It also can mediate the endogenous production of ciliary neurotrophic factor (CNTF), thereby stimulating activity of tyrosine hydroxylase (TH) enzyme and activating endogenous neuroprotective mechanisms. Activation of the TRPV1 channel upregulates the AKT/mTOR signaling pathway and reduces the production of inflammatory molecules. (b) OLDA in the human body comes from two pathways: one is the combination of dopamine and oleic acid under the action of fatty acid amide hydrolase (FAAH). Moreover, clostridium in the intestine can also bind foreign substrates (fatty acids) commonly found in the human body or diet with amines under the action of non-ribosomal peptide synthases (NRPS) to produce OLDA. OLDA can reach the brain via the blood–brain barrier (BBB), enhancing thermal and mechanical hypersensitivity by activating the TRPV1 receptor. OLDA activates TRPV1 and blocking dopamine transporter (DAT) and dopamine 2 receptor (D2R) activation, and then leads to a wake-on-firing pattern of histaminergic (HA) neurons, which may have beneficial effects on the treatment of PD
